MEI4 (SGD:S000001954)
GO-CAM causal activity model. Organism: Saccharomyces cerevisiae S288C.

Annotated activities:
- MEI4 acts in meiotic DNA double-strand break formation [PMID 10224247]
- MEI4 has no recorded molecular function [GO_REF:0000015]
Other statements:
- MEI4 (located in condensed nuclear chromosome) [PMID 16783010]